MNXR170539: reaction in the MetaNetX namespace

Reaction: UDP-N-acetyl-alpha-D-galactosamine + a globoside NOR1 = UDP + H(+) + a globoside NORint
Mass and charge balanced.
Compounds:
- UDP-N-acetyl-alpha-D-galactosamine (MNXM1100890; chebi:67138), C17H25N3O17P2, charge -2, SMILES CC(=O)N[C@H]1[C@@H](OP(=O)([O-])OP(=O)([O-])OC[C@H]2O[C@@H](N3C=CC(=O)NC3=O)[C@H](O)[C@@H]2O)O[C@H](CO)[C@H](O)[C@@H]1O
- a globoside NOR1 (MNXM742369; chebi:140614), C36H60N2O28*2, charge 0, SMILES [*]C(=O)N[C@@H](CO[C@@H]1O[C@H](CO)[C@@H](O[C@@H]2O[C@H](CO)[C@H](O[C@H]3O[C@H](CO)[C@H](O)[C@H](O[C@@H]4O[C@H](CO)[C@H](O[C@H]5O[C@H](CO)[C@H](O)[C@H](O)[C@H]5O)[C@H](O)[C@H]4NC(C)=O)[C@H]3O)[C@H](O)[C@H]2O)[C@H](O)[C@H]1O)[C@@H]([*])O
- UDP (MNXM1102128; chebi:58223), C9H11N2O12P2, charge -3, SMILES O=C1C=CN([C@@H]2O[C@H](COP(=O)([O-])OP(=O)([O-])[O-])[C@@H](O)[C@H]2O)C(=O)N1
- H(+) (MNXM1; mnx:PROTON), H, charge 1, SMILES [H+]
- a globoside NORint (MNXM742371; chebi:140616), C44H73N3O33*2, charge 0, SMILES [*]C(=O)N[C@@H](CO[C@@H]1O[C@H](CO)[C@@H](O[C@@H]2O[C@H](CO)[C@H](O[C@H]3O[C@H](CO)[C@H](O)[C@H](O[C@@H]4O[C@H](CO)[C@H](O[C@H]5O[C@H](CO)[C@H](O)[C@H](O[C@@H]6O[C@H](CO)[C@H](O)[C@H](O)[C@H]6NC(C)=O)[C@H]5O)[C@H](O)[C@H]4NC(C)=O)[C@H]3O)[C@H](O)[C@H]2O)[C@H](O)[C@H]1O)[C@@H]([*])O

The same reaction in each source database:
- Rhea 55596: a globoside NOR1 + UDP-N-acetyl-alpha-D-galactosamine = a globoside NORint + UDP + H(+)
